Regulon: PrpR regulon
Organism: Bordetella bronchiseptica RB50
Source: RegPrecise 3
Regulator type: Transcription factor
Size: 3 genes in 3 operons
Method: comparative genomics reconstruction; positions are relative to the first gene's start codon
Biological process: Methylcitrate utilization
Effector: 2-methylcitrate
Regulator family: GntR/Others
Regulator locus tag: BB1351
Regulog: PrpR - Alcaligenaceae

Regulated operons:
Operon BAV0623
  Sites: ACTGTCAACAGT at -182 (score 4.8); AGAGTTGACACT at -89 (score 4.6)
  BAV0623 (BB1341): carboxyvinyl-carboxyphosphonate phosphorylmutase( EC:2.7.8.23 )
Operon acnA
  Sites: AGTGTCAACTCT at -122 (score 4.6); ACTGTTGACAGT at -29 (score 4.8)
  acnA (BB1342): Aconitate hydratase (EC 4.2.1.3)
Operon prpR
  Site: AGAGTTGACACT at -39 (score 4.6)
  prpR (BB1351): Propionate catabolism transcriptional regulator, GntR family
